Pathway figure: Mechanism of TXNIP action in L-Arg induced SAP
Paper: Thioredoxin-interacting protein deficiency protects against severe acute pancreatitis by suppressing apoptosis signal-regulating kinase 1. Yanna Liu, et al. Cell Death Dis. 2022 Oct;13(10):914. PMC9622726, F11
Possible Homo sapiens genes, matched automatically to the figure's text: TXNIP, MAPK8, MAPK9, MAPK10, CRK, MAPK14, MAPK1, AIMP2, GRAP2, AHSA1, POLDIP2, MAPK11, MAPK12, MAPK13, ARHGEF12

Caption: TXNIP mediates the inflammatory response and oxidative stress during L-Arg-induced SAP by regulating the ASK1-JNK/p38 signaling pathway.
